MAN2A2
Organism: Homo sapiens
Identifier: P49641
Protein name: Alpha-mannosidase 2x

Regulation collected from pathway and interaction resources:
- FOXP3 (Forkhead box protein P3) regulates transcription of MAN2A2 [HTRIdb; PMID 20554955]
- MYC (Myc proto-oncogene protein) induces transcription of MAN2A2 [DoRothEA-A, HOCOMOCO, HTRI, HTRIdb, RegNetwork, TRED, DoRothEA confidence A; PMID 12695333]
- Binding partners, no direction known: CHD3 [HPRD, SPIKE; PMID 16169070]; ELP1 [HPRD, InnateDB, SPIKE; PMID 16169070]; GIT1 [HPRD, SPIKE; PMID 16169070]; LUC7L2 [HPRD, SPIKE; PMID 16169070]; VIM [HPRD, SPIKE; PMID 16169070]

Intercellular roles and location: intracellular, transmembrane, transmembrane predicted